Relations of Homo sapiens QPRT in Recon X, through Pathway Commons
Pathway Commons derived these pairs by rule from the database's reactions. Any PMIDs belong to those reactions, and may not test the pair.

QPRT catalyses a step that follows the step catalysed by ACP2 [PMID 422125, 1577759, 1964451, 2249689, 4288894, 4803836 and 2 more]; ACP3 [PMID 422125, 1577759, 1964451, 2249689, 4288894, 4803836 and 2 more]; ACP5 [PMID 422125, 1577759, 1964451, 2249689, 4288894, 4803836 and 2 more]; ACP6 [PMID 422125, 1577759, 1964451, 2249689, 4288894, 4803836 and 2 more]; AFMID [PMID 422125, 1577759, 2249689, 4288894, 4803836, 8112313 and 2 more]; ALPG [PMID 422125, 1577759, 1964451, 2249689, 4288894, 4803836 and 2 more]; ALPI [PMID 422125, 1577759, 1964451, 2249689, 4288894, 4803836 and 2 more]; ALPL [PMID 422125, 1577759, 1964451, 2249689, 4288894, 4803836 and 2 more]; ALPP [PMID 422125, 1577759, 1964451, 2249689, 4288894, 4803836 and 2 more]; BCKDHB [PMID 422125, 1577759, 4288894, 4803836, 9689047, 11522391 and 1 more]; CMPK1 [PMID 422125, 1577759, 4288894, 4803836, 9689047, 10462544 and 1 more]; CTPS1 [PMID 422125, 1577759, 4288894, 4803836, 9689047]; CTPS2 [PMID 422125, 1577759, 4288894, 4803836, 9689047]; NME1 [PMID 422125, 1577759, 4288894, 4803836, 9689047]; NME2 [PMID 422125, 1577759, 4288894, 4803836, 9689047]; NME3 [PMID 422125, 1577759, 4288894, 4803836, 9689047]; NME6 [PMID 422125, 1577759, 4288894, 4803836, 9689047]; TMEM91 [PMID 422125, 1577759, 4288894, 4803836, 9689047, 11522391 and 1 more].
QPRT catalyses a step that precedes the step catalysed by ACP2 [PMID 422125, 1577759, 1964451, 2249689, 4288894, 4803836 and 2 more]; ACP3 [PMID 422125, 1577759, 1964451, 2249689, 4288894, 4803836 and 2 more]; ACP5 [PMID 422125, 1577759, 1964451, 2249689, 4288894, 4803836 and 2 more]; ACP6 [PMID 422125, 1577759, 1964451, 2249689, 4288894, 4803836 and 2 more]; AFMID [PMID 422125, 1577759, 2249689, 4288894, 4803836, 8112313 and 2 more]; ALPG [PMID 422125, 1577759, 1964451, 2249689, 4288894, 4803836 and 2 more]; ALPI [PMID 422125, 1577759, 1964451, 2249689, 4288894, 4803836 and 2 more]; ALPL [PMID 422125, 1577759, 1964451, 2249689, 4288894, 4803836 and 2 more]; ALPP [PMID 422125, 1577759, 1964451, 2249689, 4288894, 4803836 and 2 more]; BCKDHB [PMID 422125, 1577759, 4288894, 4803836, 9689047, 11522391 and 1 more]; CDS1 [PMID 422125, 1577759, 4288894, 4803836, 9689047]; CMAS [PMID 422125, 1577759, 4288894, 4803836, 9689047]; CMPK1 [PMID 422125, 1577759, 4288894, 4803836, 9689047, 10462544 and 1 more]; NME1 [PMID 422125, 1577759, 4288894, 4803836, 9689047]; NME2 [PMID 422125, 1577759, 4288894, 4803836, 9689047]; NME3 [PMID 422125, 1577759, 4288894, 4803836, 9689047]; NME6 [PMID 422125, 1577759, 4288894, 4803836, 9689047]; PCYT1A [PMID 422125, 1577759, 4288894, 4803836, 9689047]; PCYT1B [PMID 422125, 1577759, 4288894, 4803836, 9689047]; PCYT2 [PMID 422125, 1577759, 4288894, 4803836, 9689047]; RPL36A [PMID 422125, 1577759, 4288894, 4803836, 9689047, 11923312 and 2 more]; TMEM91 [PMID 422125, 1577759, 4288894, 4803836, 9689047, 11522391 and 1 more].
QPRT controls consumption of CMP-N-glycoloyl-beta-neuraminate(2-) [PMID 422125, 1577759, 4288894, 4803836, 9689047]; CTP(4-) [PMID 422125, 1577759, 4288894, 4803836, 9689047]; N-glycoloylneuraminate [PMID 422125, 1577759, 4288894, 4803836, 9689047].
QPRT controls production of CMP-N-glycoloyl-beta-neuraminate(2-) [PMID 422125, 1577759, 4288894, 4803836, 9689047]; CTP(4-) [PMID 422125, 1577759, 4288894, 4803836, 9689047]; N-glycoloylneuraminate [PMID 422125, 1577759, 4288894, 4803836, 9689047].